Pro-glucagon (gene GCG, UniProt P01275, HMDBP13585)

Organism: Homo sapiens
Specific function: Plays a key role in glucose metabolism and homeostasis. Regulates blood glucose by increasing gluconeogenesis and decreasing glycolysis. A counterregulatory hormone of insulin, raises plasma glucose levels in response to insulin-induced hypoglycemia. Plays an important role in initiating and maintaining hyperglycemic conditions in diabetes.Potent stimulator of glucose-dependent insulin release. Also stimulates insulin release in response to IL6 (PubMed:22037645). Plays important roles on gastric motility and the suppression of plasma glucagon levels. May be involved in the suppression of satiety and stimulation of glucose disposal in peripheral tissues, independent of the actions of insulin. Has growth-promoting activities on intestinal epithelium. May also regulate the hypothalamic pituitary axis (HPA) via effects on LH, TSH, CRH, oxytocin, and vasopressin secretion. Increases islet mass through stimulation of islet neogenesis and pancreatic beta cell proliferation. Inhibits beta cell apoptosis (Probable).Stimulates intestinal growth and up-regulates villus height in the small intestine, concomitant with increased crypt cell proliferation and decreased enterocyte apoptosis. The gastrointestinal tract, from the stomach to the colon is the principal target for GLP-2 action. Plays a key role in nutrient homeostasis, enhancing nutrient assimilation through enhanced gastrointestinal function, as well as increasing nutrient disposal. Stimulates intestinal glucose transport and decreases mucosal permeability.Significantly reduces food intake. Inhibits gastric emptying in humans. Suppression of gastric emptying may lead to increased gastric distension, which may contribute to satiety by causing a sensation of fullness.May modulate gastric acid secretion and the gastro-pyloro-duodenal activity. May play an important role in intestinal mucosal growth in the early period of life.
Domains: Hormone_2 (PF00123)

Associated metabolites:
Glucagon

Pathways:
cAMP signaling pathway (map04024); Glucagon signaling pathway (map04922); Insulin secretion (map04911); Neuroactive ligand-receptor interaction (map04080); Thermogenesis (map04714)

Gene Ontology:
Biological process: adenylate cyclase-modulating G protein-coupled receptor signaling pathway; positive regulation of peptidyl-threonine phosphorylation; regulation of insulin secretion; response to activity; positive regulation of histone H3-K4 methylation; G-protein coupled receptor signaling pathway; positive regulation of protein binding; negative regulation of inflammatory response to antigenic stimulus; positive regulation of ERK1 and ERK2 cascade; positive regulation of peptidyl-serine phosphorylation; positive regulation of protein kinase activity; positive regulation of insulin secretion involved in cellular response to glucose stimulus; feeding behavior; positive regulation of calcium ion import; positive regulation of gluconeogenesis; protein kinase A signaling; negative regulation of execution phase of apoptosis; negative regulation of apoptotic process; glucose homeostasis; adenylate cyclase-activating G-protein coupled receptor signaling pathway; cellular response to glucagon stimulus
Cellular component: secretory granule lumen; endoplasmic reticulum lumen; extracellular region; extracellular space
Molecular function: glucagon receptor binding; identical protein binding; receptor binding; hormone activity

References:
PMID 15815621, PMID 15489334, PMID 2901414, PMID 3725587, PMID 6877358, PMID 2753890, PMID 8482423, PMID 14557443, PMID 14632334, PMID 9287128, PMID 12651102, PMID 12554744, PMID 12626323, PMID 10605628, PMID 9667960, PMID 11943215, PMID 12627948, PMID 10322410, PMID 11946536, PMID 14719035, PMID 22037645